A KEGG ortholog group

Reactions catalysed
* 2 S-Adenosyl-L-methionine + Heme + 2 Reduced flavodoxin <=> S-Adenosyl-L-homocysteine + L-Methionine + 5'-Deoxyadenosine + Anaerobilin + Fe2+ + 2 Oxidized flavodoxin (R11700)

Functional classification
* KEGG Orthology (KO) > Not Included in Pathway or Brite > Unclassified: metabolism > Enzymes with EC numbers
* Enzymes > 2. Transferases > 2.1  Transferring one-carbon groups > 2.1.1  Methyltransferases > 2.1.1.342  this ortholog

Name of this ortholog: anaerobilin synthase
KEGG ortholog K21936
Symbol: chuW
EC: 2.1.1.342

Cross-references
* COG: COG0635

References
* LaMattina JW et al. Radical new paradigm for heme degradation in Escherichia coli O157:H7. Proc Natl Acad Sci U S A 113:12138-12143 (2016) PMID:27791000
